One subsystem of Oliveira2022 - GSM Model of the Xylella fastidiosa’s_iMS508 (BioModels MODEL2205020002), a genome-scale metabolic model of Xylella fastidiosa: 64 reactions and 6 genes.

1. 4-Methyl-2-oxopentanoate+CO2<=>(2S)-2-Isopropyl-3-oxosuccinate
   CO2 + 4-Methyl-2-oxopentanoate <-> (2S)-2-Isopropyl-3-oxosuccinate  (cytoplasmic)
   KEGG R01652

2. Trypanothione+Tryparedoxindisulfide<=>Trypanothionedisulfide+Tryparedoxin
   Trypanothione + Tryparedoxin disulfide <-> Trypanothione disulfide + Tryparedoxin  (cytoplasmic)
   KEGG R08361

3. Trypanothione+Dehydroascorbate<=>Trypanothionedisulfide+Ascorbate
   Trypanothione + Dehydroascorbate <-> Trypanothione disulfide + Ascorbate  (cytoplasmic)
   KEGG R08358

4. 2Monodehydroascorbate<=>Dehydroascorbate+Ascorbate, EC 1.11.1.11
   2 Monodehydroascorbate <-> Ascorbate + Dehydroascorbate  (cytoplasmic)
   KEGG R03186

5. Ascorbate+2Ferricytochromec<=>Dehydroascorbate+2Ferrocytochromec+2H+, EC 1.3.2.3
   Ascorbate + 2 Ferricytochrome c <-> 2 Ferrocytochrome c + Dehydroascorbate + 2 H+  (cytoplasmic)
   KEGG R07679

6. Nitroxyl+2Ferrocytochromec+Oxygen+2H+<=>Nitrite+2Ferricytochromec+H2O
   Nitroxyl + Oxygen + 2 Ferrocytochrome c + 2 H+ <-> 2 Ferricytochrome c + H2O + Nitrite  (cytoplasmic)
   KEGG R10914

7. Ascorbate=>L-xylo-Hexulonolactone, EC 1.1.3.8
   Ascorbate -> L-xylo-Hexulonolactone  (cytoplasmic)
   KEGG R00647

8. 5-Hydroxyisourate+H2O=>(R)(-)-Allantoin+CO2
   5-Hydroxyisourate + H2O -> CO2 + (R)(-)-Allantoin  (cytoplasmic)
   KEGG R06063

9. (5aS)-5,5a-Dihydrophenazine-1,6-dicarboxylate<=>5,10-Dihydrophenazine-1,6-dicarboxylate
   (5aS)-5,5a-Dihydrophenazine-1,6-dicarboxylate <-> 5,10-Dihydrophenazine-1,6-dicarboxylate  (cytoplasmic)
   KEGG R11574

10. 5,10-Dihydrophenazine-1,6-dicarboxylate+Oxygen<=>Phenazine-1,6-dicarboxylicacid+Hydrogenperoxide
   Oxygen + 5,10-Dihydrophenazine-1,6-dicarboxylate <-> Hydrogen peroxide + Phenazine-1,6-dicarboxylic acid  (cytoplasmic)
   KEGG R11575

11. 2-Amino-3-oxo-4-phosphonooxybutyrate=>3-Amino-2-oxopropylphosphate+CO2, EC 1.1.1.262
   2-Amino-3-oxo-4-phosphonooxybutyrate -> CO2 + 3-Amino-2-oxopropyl phosphate  (cytoplasmic)
   Genes: B9J09_RS10300
   KEGG R07406

12. Strictosidineaglycone<=>Dialdehyde
   Strictosidine aglycone <-> Dialdehyde  (cytoplasmic)
   KEGG R05844

13. Dialdehyde+H+<=>4,21-Dehydrocorynantheinealdehyde+H2O
   Dialdehyde + H+ <-> 4,21-Dehydrocorynantheine aldehyde + H2O  (cytoplasmic)
   KEGG R05845

14. 4,21-Dehydrocorynantheinealdehyde<=>4,21-Dehydrogeissoschizine
   4,21-Dehydrocorynantheine aldehyde <-> 4,21-Dehydrogeissoschizine  (cytoplasmic)
   KEGG R05824

15. 4,21-Dehydrogeissoschizine<=>Cathenamine+H+
   4,21-Dehydrogeissoschizine <-> Cathenamine + H+  (cytoplasmic)
   KEGG R05846

16. Iminoglycine+H2O<=>Glyoxylate+Ammonia, EC 1.4.3.19
   Iminoglycine + H2O <-> Glyoxylate + Ammonia  (cytoplasmic)
   KEGG R10245

17. Aldoifosfamide<=>Isophosphoramidemustard+Acrolein
   Aldoifosfamide <-> Isophosphoramide mustard + Acrolein  (cytoplasmic)
   KEGG R08289

18. Aldophosphamide<=>Phosphoramidemustard+Acrolein
   Aldophosphamide <-> Phosphoramide mustard + Acrolein  (cytoplasmic)
   KEGG R08279

19. Dehydroalanine+H2O=>Pyruvate+Ammonia
   Dehydroalanine + H2O -> Ammonia + Pyruvate  (cytoplasmic)
   KEGG R08698

20. 2,4,5-Trichloro-2,5-cyclohexadiene-1-ol<=>2,5-Dichlorophenol+Hydrochloricacid
   2,4,5-Trichloro-2,5-cyclohexadiene-1-ol <-> 2,5-Dichlorophenol + Hydrochloric acid  (cytoplasmic)
   KEGG R05484

21. 1,2,4-Trichlorobenzene+Hydrochloricacid<=>1,3,4,6-Tetrachloro-1,4-cyclohexadiene
   1,2,4-Trichlorobenzene + Hydrochloric acid <-> 1,3,4,6-Tetrachloro-1,4-cyclohexadiene  (cytoplasmic)
   KEGG R05483

22. Hydroxymethylbilane<=>UroporphyrinogenI+H2O
   Hydroxymethylbilane <-> Uroporphyrinogen I + H2O  (cytoplasmic)
   KEGG R03166

23. 4,5-seco-Dopa<=>Betalamicacid+H2O
   4,5-seco-Dopa <-> Betalamic acid + H2O  (cytoplasmic)
   KEGG R08837

24. 2-Descarboxy-cyclo-dopa+Betalamicacid+H+<=>2-Descarboxy-betanidin+H2O
   Betalamic acid + 2-Descarboxy-cyclo-dopa + H+ <-> 2-Descarboxy-betanidin + H2O  (cytoplasmic)
   KEGG R08834

25. cyclo-Dopa-glucuronylglucoside+Betalamicacid<=>Amaranthin+H2O
   Betalamic acid + cyclo-Dopa-glucuronylglucoside <-> Amaranthin + H2O  (cytoplasmic)
   KEGG R08818

26. 2-Carboxy-2,3-dihydro-5,6-dihydroxyindole+Betalamicacid<=>Betanidin+H2O
   Betalamic acid + 2-Carboxy-2,3-dihydro-5,6-dihydroxyindole <-> Betanidin + H2O  (cytoplasmic)
   KEGG R08821

27. Dopaxanthinquinone<=>Betanidin
   Dopaxanthin quinone <-> Betanidin  (cytoplasmic)
   KEGG R08829

28. 3,4-Dihydroxy-L-phenylalanine+Betalamicacid<=>Dopaxanthin+H2O
   Betalamic acid + 3,4-Dihydroxy-L-phenylalanine <-> Dopaxanthin + H2O  (cytoplasmic)
   KEGG R08827

29. Dopamine+Betalamicacid<=>Miraxanthin-V+H2O
   Betalamic acid + Dopamine <-> Miraxanthin-V + H2O  (cytoplasmic)
   KEGG R08835

30. L-Tyrosine+Betalamicacid<=>PortulacaxanthinII+H2O
   Betalamic acid + L-Tyrosine <-> Portulacaxanthin II + H2O  (cytoplasmic)
   KEGG R08825

31. cyclo-Dopa5-O-glucoside+Betalamicacid<=>Betanin+H2O
   Betalamic acid + cyclo-Dopa 5-O-glucoside <-> H2O + Betanin  (cytoplasmic)
   KEGG R08820

32. 3-Methoxytyramine+Betalamicacid<=>3-Methoxytyramine-betaxanthin+H2O
   Betalamic acid + 3-Methoxytyramine <-> 3-Methoxytyramine-betaxanthin + H2O  (cytoplasmic)
   KEGG R08831

33. Ammonia+HCO3-+H+<=>Carbamate+H2O
   Ammonia + HCO3- + H+ <-> Carbamate + H2O  (cytoplasmic)
   KEGG R12185

34. Carbamate<=>Ammonia+CO2, EC 4.2.1.104, 3.5.1.110
   Carbamate <-> Ammonia + CO2  (cytoplasmic)
   KEGG R07316

35. S-Sulfinatoglutathione+H2O<=>Glutathione+Sulfite, EC 1.13.11.18
   S-Sulfinatoglutathione + H2O <-> Sulfite + Glutathione  (cytoplasmic)
   KEGG R11947

36. 1-aci-Nitro-2-phenylethane+Glutathione<=>S-[(Z)-N-Hydroxy(phenyl)acetimidoyl]-L-glutathione+H2O, EC 1.14.14.45
   1-aci-Nitro-2-phenylethane + Glutathione <-> S-[(Z)-N-Hydroxy(phenyl)acetimidoyl]-L-glutathione + H2O  (cytoplasmic)
   KEGG R11739

37. Indole-3-acetaldoximeN-oxide+Glutathione<=>S-[(E)-N-Hydroxy(indol-3-yl)acetimidoyl]-L-glutathione+H2O, EC 1.14.14.45
   Indole-3-acetaldoxime N-oxide + Glutathione <-> S-[(E)-N-Hydroxy(indol-3-yl)acetimidoyl]-L-glutathione + H2O  (cytoplasmic)
   KEGG R11736

38. Selenite+4Glutathione+2H+<=>Selenodiglutathione+Glutathionedisulfide+3H2O
   Selenite + 2 H+ + 4 Glutathione <-> Selenodiglutathione + Glutathione disulfide + 3 H2O  (cytoplasmic)
   KEGG R09367

39. Selenodiglutathione+Glutathione<=>Glutathioselenol+Glutathionedisulfide
   Selenodiglutathione + Glutathione <-> Glutathioselenol + Glutathione disulfide  (cytoplasmic)
   KEGG R09368

40. Glutathione+Formaldehyde<=>S-(Hydroxymethyl)glutathione, EC 4.4.1.22
   Formaldehyde + Glutathione <-> S-(Hydroxymethyl)glutathione  (cytoplasmic)
   KEGG R06982

41. Dehydroalanine<=>2-Iminopropanoate, EC 4.3.1.17
   Dehydroalanine <-> 2-Iminopropanoate  (cytoplasmic)
   Genes: B9J09_RS06075
   KEGG R11100

42. 2-Iminopropanoate+H2O=>Pyruvate+Ammonia, EC 3.5.99.10, 4.3.1.17
   H2O + 2-Iminopropanoate -> Ammonia + Pyruvate  (cytoplasmic)
   Genes: B9J09_RS06075 or B9J09_RS01565
   KEGG R11099

43. 7,8-Dihydroneopterin3'-triphosphate+H2O<=>2,5-Diamino-6-(5'-triphosphoryl-3',4'-trihydroxy-2'-oxopentyl)-amino-4-oxopyrimidine, EC 3.5.4.16
   H2O + 7,8-Dihydroneopterin 3\'-triphosphate <-> 2,5-Diamino-6-(5\'-triphosphoryl-3\',4\'-trihydroxy-2\'-oxopentyl)-amino-4-oxopyrimidine  (cytoplasmic)
   Genes: B9J09_RS04405 or folE
   KEGG R04639

44. Aminoacetone+CO2=>L-2-Amino-3-oxobutanoicacid, EC 1.1.1.381
   Aminoacetone + CO2 -> L-2-Amino-3-oxobutanoic acid  (cytoplasmic)
   Genes: B9J09_RS00620
   KEGG R03758

45. (10aS)-10,10a-Dihydrophenazine-1-carboxylate<=>5,10-Dihydrophenazine-1-carboxylate
   (10aS)-10,10a-Dihydrophenazine-1-carboxylate <-> 5,10-Dihydrophenazine-1-carboxylate  (cytoplasmic)
   KEGG R11576

46. 5,10-Dihydrophenazine-1-carboxylate+Oxygen<=>Phenazine-1-carboxylate+Hydrogenperoxide
   Oxygen + 5,10-Dihydrophenazine-1-carboxylate <-> Hydrogen peroxide + Phenazine-1-carboxylate  (cytoplasmic)
   KEGG R11577

47. (1R,6R)-1,4,5,5a,6,9-Hexahydrophenazine-1,6-dicarboxylate+Oxygen<=>(1R,10aS)-1,4,10,10a-Tetrahydrophenazine-1-carboxylate+Hydrogenperoxide+CO2
   Oxygen + (1R,6R)-1,4,5,5a,6,9-Hexahydrophenazine-1,6-dicarboxylate <-> CO2 + Hydrogen peroxide + (1R,10aS)-1,4,10,10a-Tetrahydrophenazine-1-carboxylate  (cytoplasmic)
   KEGG R11570

48. (1R,10aS)-1,4,10,10a-Tetrahydrophenazine-1-carboxylate<=>(1R)-1,4,5,10-Tetrahydrophenazine-1-carboxylate
   (1R,10aS)-1,4,10,10a-Tetrahydrophenazine-1-carboxylate <-> (1R)-1,4,5,10-Tetrahydrophenazine-1-carboxylate  (cytoplasmic)
   KEGG R11571

49. (1R)-1,4,5,10-Tetrahydrophenazine-1-carboxylate+Oxygen<=>5,10-Dihydrophenazine+Hydrogenperoxide+CO2
   (1R)-1,4,5,10-Tetrahydrophenazine-1-carboxylate + Oxygen <-> CO2 + 5,10-Dihydrophenazine + Hydrogen peroxide  (cytoplasmic)
   KEGG R11572

50. 5,10-Dihydrophenazine+Oxygen<=>Phenazine+Hydrogenperoxide
   Oxygen + 5,10-Dihydrophenazine <-> Hydrogen peroxide + Phenazine  (cytoplasmic)
   KEGG R11573

51. (4R)-7-Hydroxy-4-isopropenyl-7-methyl-2-oxo-oxepanone<=>(3R)-3-Isopropenyl-6-oxoheptanoate, EC 1.14.13.105
   (4R)-7-Hydroxy-4-isopropenyl-7-methyl-2-oxo-oxepanone <-> (3R)-3-Isopropenyl-6-oxoheptanoate  (cytoplasmic)
   KEGG R09392

52. L-Dopachrome=>5,6-Dihydroxyindole+CO2
   L-Dopachrome -> CO2 + 5,6-Dihydroxyindole  (cytoplasmic)
   KEGG R03674

53. 6-Hydroxyhexan-6-olide<=>Adipatesemialdehyde
   6-Hydroxyhexan-6-olide <-> Adipate semialdehyde  (cytoplasmic)
   KEGG R05098

54. 4-Carboxy-2-hydroxy-6-methoxy-6-oxohexa-2,4-dienoate<=>2-Pyrone-4,6-dicarboxylate+Methanol
   4-Carboxy-2-hydroxy-6-methoxy-6-oxohexa-2,4-dienoate <-> 2-Pyrone-4,6-dicarboxylate + Methanol  (cytoplasmic)
   KEGG R09274

55. 5-Hydroxyisourate+H2O=>(S)-Allantoin+CO2
   5-Hydroxyisourate + H2O -> CO2 + (S)-Allantoin  (cytoplasmic)
   KEGG R06064

56. 2-Aminobut-2-enoate+H2O<=>2-Oxobutanoate+Ammonia
   2-Aminobut-2-enoate + H2O <-> 2-Oxobutanoate + Ammonia  (cytoplasmic)
   KEGG R08637

57. 2-Iminobutanoate+H2O<=>2-Oxobutanoate+Ammonia, EC 3.5.99.10, 4.3.1.19
   2-Iminobutanoate + H2O <-> 2-Oxobutanoate + Ammonia  (cytoplasmic)
   Genes: B9J09_RS01565 or B9J09_RS06075
   KEGG R11098

58. 2,5-Diaminopyrimidinenucleosidetriphosphate=>2,5-Diamino-6-(5'-triphosphoryl-3',4'-trihydroxy-2'-oxopentyl)-amino-4-oxopyrimidine, EC 3.5.4.16
   2,5-Diaminopyrimidine nucleoside triphosphate -> 2,5-Diamino-6-(5\'-triphosphoryl-3\',4\'-trihydroxy-2\'-oxopentyl)-amino-4-oxopyrimidine  (cytoplasmic)
   Genes: B9J09_RS04405 or folE
   KEGG R05048

59. Dopaminequinone<=>2-Descarboxy-cyclo-dopa
   Dopamine quinone <-> 2-Descarboxy-cyclo-dopa  (cytoplasmic)
   KEGG R08833

60. L-Dopachrome+3,4-Dihydroxy-L-phenylalanine<=>2-Carboxy-2,3-dihydro-5,6-dihydroxyindole+Dopaquinone
   3,4-Dihydroxy-L-phenylalanine + L-Dopachrome <-> Dopaquinone + 2-Carboxy-2,3-dihydro-5,6-dihydroxyindole  (cytoplasmic)
   KEGG R03672

61. Dopaquinone<=>2-Carboxy-2,3-dihydro-5,6-dihydroxyindole
   Dopaquinone <-> 2-Carboxy-2,3-dihydro-5,6-dihydroxyindole  (cytoplasmic)
   KEGG R02962

62. (9Z,15Z)-(13S)-12,13-Epoxyoctadeca-9,11,15-trienoicacid+H2O<=>9-Hydroxy-12-oxo-10(E),15(Z)-octadecadienoicacid
   H2O + (9Z,15Z)-(13S)-12,13-Epoxyoctadeca-9,11,15-trienoic acid <-> 9-Hydroxy-12-oxo-10(E),15(Z)-octadecadienoic acid  (cytoplasmic)
   KEGG R12140

63. (4S)-7-Hydroxy-4-isopropenyl-7-methyl-2-oxo-oxepanone<=>(3S)-3-Isopropenyl-6-oxoheptanoate, EC 1.14.13.105
   (4S)-7-Hydroxy-4-isopropenyl-7-methyl-2-oxo-oxepanone <-> (3S)-3-Isopropenyl-6-oxoheptanoate  (cytoplasmic)
   KEGG R09391

64. 2-Aminobut-2-enoate<=>2-Iminobutanoate, EC 4.3.1.19
   2-Aminobut-2-enoate <-> 2-Iminobutanoate  (cytoplasmic)
   Genes: B9J09_RS06075
   KEGG R11101

Genes: B9J09_RS10300, B9J09_RS06075, B9J09_RS01565, B9J09_RS04405, folE, B9J09_RS00620

Subsystem: Spontaneous